# References for The Pseudopleuronectes americanus (flounder) Pleurocidin (Pleurocidin) Family (TC 1.C.62)

Bessin, Y., N. Saint, L. Marri, D. Marchini, and G. Molle. (2004). Antibacterial activity and pore-forming properties of ceratotoxins: a mechanism of action based on the barrel stave model. Biochim. Biophys. Acta 1667: 148-156.
Cole, A.M., P. Weis, and G. Diamond. (1997). Isolation and characterization of pleurocidin, an antimicrobial peptide in the skin secretions of winter flounder. J. Biol. Chem. 272: 12008-12013.
Perrin, B.S., Jr, R. Fu, M.L. Cotten, and R.W. Pastor. (2016). Simulations of Membrane-Disrupting Peptides II: AMP Piscidin 1 Favors Surface Defects over Pores. Biophys. J. 111: 1258-1266.
Saint, N., H. Cadiou, Y. Bessin, and G. Molle. (2002). Antibacterial peptide pleurocidin forms ion channels in planar lipid bilayers. Biochim. Biophys. Acta 1564: 359-364.
Tamang, D.G. and M.H. Saier, Jr. (2006). The cecropin superfamily of toxic peptides. J. Mol. Microbiol. Biotechnol. 11: 94-103.